A lipid-related gene of Homo sapiens (LIPID MAPS Proteome Database).

Summary: This gene encodes a member of the peroxisome proliferator-activated receptor (PPAR) family. PPARs are nuclear hormone receptors that bind peroxisome proliferators and control the size and number of peroxisomes produced by cells. PPARs mediate a variety of biological processes, and may be involved in the development of several chronic diseases, including diabetes, obesity, atherosclerosis, and cancer. This protein is a potent inhibitor of ligand-induced transcription activity of PPAR alpha and PPAR gamma. It may function as an integrator of transcription repression and nuclear receptor signaling. The expression of this gene is found to be elevated in colorectal cancer cells. The elevated expression can be repressed by adenomatosis polyposis coli (APC), a tumor suppressor protein related to APC/beta-catenin signaling pathway. Knockout studies in mice suggested the role of this protein in myelination of the corpus callosum, lipid metabolism, and epidermal cell proliferation. Alternate splicing results in multiple transcript variants. [provided by RefSeq, Jan 2010]
Function: Ligand-activated transcription factor. Receptor that binds peroxisome proliferators such as hypolipidemic drugs and fatty acids. Has a preference for poly-unsaturated fatty acids, such as gamma-linoleic acid and eicosapentanoic acid. Once activated by a ligand, the receptor binds to promoter elements of target genes. Regulates the peroxisomal beta-oxidation pathway of fatty acids. Functions as transcription activator for the acyl-CoA oxidase gene. Decreases expression of NPC1L1 once activated by a ligand.
Similarity: Belongs to the nuclear hormone receptor family. NR1 subfamily.
Similarity: Contains 1 nuclear receptor DNA-binding domain.
Subcellular Location: Nucleus.
Subunit: Heterodimer with the retinoid X receptor. {ECO
Tissue Specificity: Ubiquitous with maximal levels in placenta and skeletal muscle.
KEGG pathways: Acute myeloid leukemia
GO function: DNA binding (ISS); drug binding (IDA); ligand-activated sequence-specific DNA binding RNA polymerase II transcription factor activity (IDA); linoleic acid binding (IDA); lipid binding (IDA); sequence-specific DNA binding (IEA); sequence-specific DNA binding transcription factor activity (IDA); steroid hormone receptor activity (TAS); transcription coactivator activity (IEA); zinc ion binding (IEA)
GO process: adipose tissue development (IEA); anagen (IEA); apoptotic signaling pathway (IMP); axon ensheathment (ISS); cell differentiation (IEA); cell proliferation (ISS); cell-substrate adhesion (IEA); cellular response to hypoxia (IEA); cholesterol metabolic process (TAS); decidualization (TAS); embryo implantation (TAS); fatty acid beta-oxidation (ISS); fatty acid catabolic process (TAS); fatty acid transport (ISS); gene expression (TAS); generation of precursor metabolites and energy (TAS); glucose metabolic process (NAS); glucose transport (NAS); heart development (IEA); intracellular receptor signaling pathway (IDA); keratinocyte migration (IEA); keratinocyte proliferation (IEA); lipid metabolic process (ISS); mRNA transcription (IEA); negative regulation of apoptotic process (IEA); negative regulation of cell growth (IEA); negative regulation of collagen biosynthetic process (IEA); negative regulation of epithelial cell proliferation (IEA); negative regulation of inflammatory response (IEA); negative regulation of smooth muscle cell migration (IEA); negative regulation of smooth muscle cell proliferation (IEA); negative regulation of transcription from RNA polymerase II promoter (ISS); negative regulation of transcription, DNA-templated (ISS); phospholipid biosynthetic process (IEA); positive regulation of cell proliferation (IEA); positive regulation of epidermis development (IEA); positive regulation of fat cell differentiation (NAS); positive regulation of insulin secretion (IEA); positive regulation of phosphatidylinositol 3-kinase signaling (IEA); positive regulation of transcription, DNA-templated (IDA); positive regulation of vasodilation (IEA); proteoglycan metabolic process (IEA); regulation of transcription from RNA polymerase II promoter (TAS); response to activity (IEA); response to glucose (IEA); response to vitamin A (IEA); transcription initiation from RNA polymerase II promoter (TAS); vitamin A metabolic process (IEA); wound healing (IEA)
GO component: nucleoplasm (TAS); nucleus (NAS)
Domains: Nuclear hormone receptor, ligand-binding; Nuclear hormone receptor, ligand-binding, core; Peroxisome proliferator-activated receptor; Peroxisome proliferator-activated receptor, beta; Steroid hormone receptor; Zinc finger, NHR/GATA-type; Zinc finger, nuclear hormone receptor-type

Name of this entry: PPARD, peroxisome proliferator-activated receptor delta (Homo sapiens).